AWAT2 (Homo sapiens): relations recorded in Comparative Toxicogenomics Database

AWAT2 is affected by aflatoxin B1 [PMID 27153756]; atrazine [PMID 22378314]; benzo[a]pyrene [PMID 27901495]; bisphenol A [PMID 31601247]; cadmium atom [PMID 35301059].